Possible Homo sapiens genes, matched automatically to the figure's text: SI, BMP4, BMPR1A, SIX2, SOX9
Possible Mus musculus genes, matched automatically to the figure's text: gs, Gs, Ps, Bmp4, Bmpr1a, Six2, Sox9

Caption: Model of Six2 function during mouse pyloric sphincter development. Based on the results presented here and those published for chick PS development, we propose a model for PS formation in the mouse. Six2 activity in the GS region of the developing stomach functions to suppress expression of Bmp4 in the PS territory. It is possible that this regulation of the Bmp4 pathway is accomplished through transcriptional regulation of another unidentified factor. Other PS markers (Gremlin, Nkx2.5, and Sox9) are regulated downstream of Six2 activity either by an unidentified factor or by the Bmp4 pathway. Gremlin can further abrogate Bmp signaling to control smooth muscle thickness.
Paper: Six2 activity is required for the formation of the mammalian pyloric sphincter. Michelle Self, et al. Dev Biol. ;334(2):409-417. PMC2792912, F6
Pathway figure: Model of Six2 function during mouse pyloric sphincter development
